One subsystem of iAT_PLT_636, a genome-scale metabolic model of Homo sapiens: 150 reactions and 40 genes.

- CTP + H+ + Phosphatidic acid (homo sapiens, C18:0, C20:4) cytosol => CDP diacylglycerol (homo sapiens, C18:0, C20:4) cytosol + Diphosphate in the cytosol. CDS 18 0 20 4, encoded by CDS1.
- CDP diacylglycerol (homo sapiens, C18:0, C20:4) cytosol + Myo-Inositol => CMP + H+ + Phosphatidylinositol (homo sapiens, C18:0, C20:4) cytosol in the cytosol. CDIPTr 18 0 20 4, encoded by CDIPT.
- ATP + Phosphatidylinositol (homo sapiens, C18:0, C20:4) cytosol => ADP + H+ + 1-Phosphatidyl-1D-myo-inositol 4-phosphate (homo sapiens, C18:0, C20:4) cytosol in the cytosol. PIK4 18 0 20 4, encoded by PI4KA or PI4KB or PI4K2A.
- ATP + 1-Phosphatidyl-1D-myo-inositol 4-phosphate (homo sapiens, C18:0, C20:4) cytosol => ADP + H+ + Pail34p hs 18 0 20 4 in the cytosol. PI4P3K 18 0 20 4, encoded by PIK3C2A or PIK3C2B or PIK3C2G or PIK3CA or PIK3CB or PIK3CD or PIK3CG or PIK3R5 or PIK3R2 or HCST or PIK3R3 or PIK3R1.
- ATP + Pail34p hs 18 0 20 4 => ADP + H+ + Pail345p hs 18 0 20 4 in the cytosol. PI34P5K 18 0 20 4, encoded by PIP5K1A or PIP5K1B or PIP5K1C.
- H2O + Pail345p hs 18 0 20 4 => Phosphatidylinositol 4,5-bisphosphate (homo sapiens, C18:0, C20:4) cytosol + Phosphate in the cytosol. PI345P3P 18 0 20 4, encoded by PTEN.
- ATP + Phosphatidylinositol 4,5-bisphosphate (homo sapiens, C18:0, C20:4) cytosol => ADP + H+ + Pail345p hs 18 0 20 4 in the cytosol. PI4P5K 18 0 20 4, encoded by PIKFYVE or PIP5K1C or PIP5K1A or PIP5K1B or PIP4K2B or PIP4K2A or PIP4K2C.
- H2O + Phosphatidylinositol 4,5-bisphosphate (homo sapiens, C18:0, C20:4) cytosol => Diacylglycerol (homo sapiens, C18:0, C20:4) cytosol + H+ + 1D myo Inositol 1 4 5 trisphosphate in the cytosol. PI45PLC 18 0 20 4, encoded by PLCD3 or PLCB1 or PLCD4 or PLCH2 or PLCXD2 or PLCZ1 or PLCB2 or PLCB3 or PLCB4 or PLCD1 or PLCL1 or PLCG1 or PLCG2 or PLCE1 or PLCH1.
- H2O + 1-Phosphatidyl-1D-myo-inositol 4-phosphate (homo sapiens, C18:0, C20:4) cytosol => Diacylglycerol (homo sapiens, C18:0, C20:4) cytosol + H+ + 1D-myo-Inositol 1,4-bisphosphate in the cytosol. PI4PLC 18 0 20 4, encoded by PLCD3 or PLCB1 or PLCD4 or PLCH2 or PLCXD2 or PLCZ1 or PLCB2 or PLCB3 or PLCB4 or PLCD1 or PLCL1 or PLCG1 or PLCG2 or PLCE1 or PLCH1.
- H2O + Phosphatidylinositol (homo sapiens, C18:0, C20:4) cytosol => Diacylglycerol (homo sapiens, C18:0, C20:4) cytosol + H+ + 1D-myo-Inositol 1-phosphate in the cytosol. PIPLC 18 0 20 4, encoded by PLCD3 or PLCB1 or PLCD4 or PLCXD2 or PLCH2 or PLCZ1 or PLCB2 or PLCB3 or PLCB4 or PLCD1 or PLCL1 or PLCG1 or PLCG2 or PLCE1 or PLCH1.
- CTP + H+ + Pa hs 18 2 18 2 => Cdpdag hs 18 2 18 2 + Diphosphate in the cytosol. CDS 18 2 18 2, encoded by CDS1.
- Cdpdag hs 18 2 18 2 + Myo-Inositol => CMP + H+ + Pail hs 18 2 18 2 in the cytosol. CDIPTr 18 2 18 2, encoded by CDIPT.
- ATP + Pail hs 18 2 18 2 => ADP + H+ + Pail4p hs 18 2 18 2 in the cytosol. PIK4 18 2 18 2, encoded by PI4KA or PI4KB or PI4K2A.
- ATP + Pail4p hs 18 2 18 2 => ADP + H+ + Pail34p hs 18 2 18 2 in the cytosol. PI4P3K 18 2 18 2, encoded by PIK3C2A or PIK3C2B or PIK3C2G or PIK3CA or PIK3CB or PIK3CD or PIK3CG or PIK3R5 or PIK3R2 or HCST or PIK3R3 or PIK3R1.
- ATP + Pail34p hs 18 2 18 2 => ADP + H+ + Pail345p hs 18 2 18 2 in the cytosol. PI34P5K 18 2 18 2, encoded by PIP5K1A or PIP5K1B or PIP5K1C.
- H2O + Pail345p hs 18 2 18 2 => Pail45p hs 18 2 18 2 + Phosphate in the cytosol. PI345P3P 18 2 18 2, encoded by PTEN.
- H2O + Pail45p hs 18 2 18 2 => Dag hs 18 2 18 2 + H+ + 1D myo Inositol 1 4 5 trisphosphate in the cytosol. PI45PLC 18 2 18 2, encoded by PLCD3 or PLCB1 or PLCD4 or PLCH2 or PLCXD2 or PLCZ1 or PLCB2 or PLCB3 or PLCB4 or PLCD1 or PLCL1 or PLCG1 or PLCG2 or PLCE1 or PLCH1.
- ATP + Pail45p hs 18 2 18 2 => ADP + H+ + Pail345p hs 18 2 18 2 in the cytosol. PI4P5K 18 2 18 2, encoded by PIKFYVE or PIP5K1C or PIP5K1A or PIP5K1B or PIP4K2B or PIP4K2A or PIP4K2C.
- H2O + Pail4p hs 18 2 18 2 => Dag hs 18 2 18 2 + H+ + 1D-myo-Inositol 1,4-bisphosphate in the cytosol. PI4PLC 18 2 18 2, encoded by PLCD3 or PLCB1 or PLCD4 or PLCH2 or PLCXD2 or PLCZ1 or PLCB2 or PLCB3 or PLCB4 or PLCD1 or PLCL1 or PLCG1 or PLCG2 or PLCE1 or PLCH1.
- H2O + Pail hs 18 2 18 2 => Dag hs 18 2 18 2 + H+ + 1D-myo-Inositol 1-phosphate in the cytosol. PIPLC 18 2 18 2, encoded by PLCD3 or PLCB1 or PLCD4 or PLCXD2 or PLCH2 or PLCZ1 or PLCB2 or PLCB3 or PLCB4 or PLCD1 or PLCL1 or PLCG1 or PLCG2 or PLCE1 or PLCH1.
- CTP + H+ + Phosphatidic acid (homo sapiens, C18:1, C18:2) => CDP diacylglycerol (homo sapiens, C18:1, C18:2) + Diphosphate in the cytosol. Phosphatidate cytidylyltransferase (C18:1,C18:2), encoded by CDS1.
- CDP diacylglycerol (homo sapiens, C18:1, C18:2) + Myo-Inositol => CMP + H+ + Phosphatidylinositol (homo sapiens, C18:1, C18:2) in the cytosol. Phosphatidylinositol synthase (Homo sapiens, C18:1,C18:2), encoded by CDIPT.
- ATP + Phosphatidylinositol (homo sapiens, C18:1, C18:2) => ADP + H+ + 1-Phosphatidyl-1D-myo-inositol 4-phosphate (homo sapiens, C18:1, C18:2) in the cytosol. Phosphatidylinositol 4-kinase (C18:1,C18:2), encoded by PI4KA or PI4KB or PI4K2A.
- ATP + 1-Phosphatidyl-1D-myo-inositol 4-phosphate (homo sapiens, C18:1, C18:2) => ADP + H+ + Pail34p hs 18 1 18 2 in the cytosol. PI4P3K 18 1 18 2, encoded by PIK3C2A or PIK3C2B or PIK3C2G or PIK3CA or PIK3CB or PIK3CD or PIK3CG or PIK3R5 or PIK3R2 or HCST or PIK3R3 or PIK3R1.
- ATP + Pail34p hs 18 1 18 2 => ADP + H+ + Pail345p hs 18 1 18 2 in the cytosol. PI34P5K 18 1 18 2, encoded by PIP5K1A or PIP5K1B or PIP5K1C.
- H2O + Pail345p hs 18 1 18 2 => Phosphatidylinositol 4,5-bisphosphate (homo sapiens, C18:1, C18:2) + Phosphate in the cytosol. PI345P3P 18 1 18 2, encoded by PTEN.
- H2O + Phosphatidylinositol 4,5-bisphosphate (homo sapiens, C18:1, C18:2) => Diacylglycerol (homo sapiens, C18:1, C18:2) + H+ + 1D myo Inositol 1 4 5 trisphosphate in the cytosol. Phosphatidylinositol 4,5-bisphosphate phospholipase C (C18:1, C18:2), encoded by PLCD3 or PLCB1 or PLCD4 or PLCH2 or PLCXD2 or PLCZ1 or PLCB2 or PLCB3 or PLCB4 or PLCD1 or PLCL1 or PLCG1 or PLCG2 or PLCE1 or PLCH1.
- ATP + Phosphatidylinositol 4,5-bisphosphate (homo sapiens, C18:1, C18:2) => ADP + H+ + Pail345p hs 18 1 18 2 in the cytosol. PI4P5K 18 1 18 2, encoded by PIKFYVE or PIP5K1C or PIP5K1A or PIP5K1B or PIP4K2B or PIP4K2A or PIP4K2C.
- H2O + 1-Phosphatidyl-1D-myo-inositol 4-phosphate (homo sapiens, C18:1, C18:2) => Diacylglycerol (homo sapiens, C18:1, C18:2) + H+ + 1D-myo-Inositol 1,4-bisphosphate in the cytosol. Phosphatidylinositol 4-phosphate phospholipase C (C18:1,C18:2), encoded by PLCD3 or PLCB1 or PLCD4 or PLCH2 or PLCXD2 or PLCZ1 or PLCB2 or PLCB3 or PLCB4 or PLCD1 or PLCL1 or PLCG1 or PLCG2 or PLCE1 or PLCH1.
- H2O + Phosphatidylinositol (homo sapiens, C18:1, C18:2) => Diacylglycerol (homo sapiens, C18:1, C18:2) + H+ + 1D-myo-Inositol 1-phosphate in the cytosol. Phosphatidylinositol phospholipase C (C18:1,C18:2), encoded by PLCD3 or PLCB1 or PLCD4 or PLCXD2 or PLCH2 or PLCZ1 or PLCB2 or PLCB3 or PLCB4 or PLCD1 or PLCL1 or PLCG1 or PLCG2 or PLCE1 or PLCH1.
- CTP + H+ + Pa hs 18 1 20 4 => Cdpdag hs 18 1 20 4 + Diphosphate in the cytosol. CDS 18 1 20 4, encoded by CDS1.
- Cdpdag hs 18 1 20 4 + Myo-Inositol => CMP + H+ + Pail hs 18 1 20 4 in the cytosol. CDIPTr 18 1 20 4, encoded by CDIPT.
- ATP + Pail hs 18 1 20 4 => ADP + H+ + Pail4p hs 18 1 20 4 in the cytosol. PIK4 18 1 20 4, encoded by PI4KA or PI4KB or PI4K2A.
- ATP + Pail4p hs 18 1 20 4 => ADP + H+ + Pail34p hs 18 1 20 4 in the cytosol. PI4P3K 18 1 20 4, encoded by PIK3C2A or PIK3C2B or PIK3C2G or PIK3CA or PIK3CB or PIK3CD or PIK3CG or PIK3R5 or PIK3R2 or HCST or PIK3R3 or PIK3R1.
- ATP + Pail34p hs 18 1 20 4 => ADP + H+ + Pail345p hs 18 1 20 4 in the cytosol. PI34P5K 18 1 20 4, encoded by PIP5K1A or PIP5K1B or PIP5K1C.
- H2O + Pail345p hs 18 1 20 4 => Pail45p hs 18 1 20 4 + Phosphate in the cytosol. PI345P3P 18 1 20 4, encoded by PTEN.
- H2O + Pail45p hs 18 1 20 4 => Dag hs 18 1 20 4 + H+ + 1D myo Inositol 1 4 5 trisphosphate in the cytosol. PI45PLC 18 1 20 4, encoded by PLCD3 or PLCB1 or PLCD4 or PLCH2 or PLCXD2 or PLCZ1 or PLCB2 or PLCB3 or PLCB4 or PLCD1 or PLCL1 or PLCG1 or PLCG2 or PLCE1 or PLCH1.
- ATP + Pail45p hs 18 1 20 4 => ADP + H+ + Pail345p hs 18 1 20 4 in the cytosol. PI4P5K 18 1 20 4, encoded by PIKFYVE or PIP5K1C or PIP5K1A or PIP5K1B or PIP4K2B or PIP4K2A or PIP4K2C.
- H2O + Pail4p hs 18 1 20 4 => Dag hs 18 1 20 4 + H+ + 1D-myo-Inositol 1,4-bisphosphate in the cytosol. PI4PLC 18 1 20 4, encoded by PLCD3 or PLCB1 or PLCD4 or PLCH2 or PLCXD2 or PLCZ1 or PLCB2 or PLCB3 or PLCB4 or PLCD1 or PLCL1 or PLCG1 or PLCG2 or PLCE1 or PLCH1.
- H2O + Pail hs 18 1 20 4 => Dag hs 18 1 20 4 + H+ + 1D-myo-Inositol 1-phosphate in the cytosol. PIPLC 18 1 20 4, encoded by PLCD3 or PLCB1 or PLCD4 or PLCXD2 or PLCH2 or PLCZ1 or PLCB2 or PLCB3 or PLCB4 or PLCD1 or PLCL1 or PLCG1 or PLCG2 or PLCE1 or PLCH1.
- CTP + H+ + Phosphatidic acid (homo sapiens, C18:1, C18:1) => CDP diacylglycerol (homo sapiens, C18:1, C18:1) + Diphosphate in the cytosol. Phosphatidate cytidylyltransferase (C18:1,C18:1), encoded by CDS1.
- CDP diacylglycerol (homo sapiens, C18:1, C18:1) + Myo-Inositol => CMP + H+ + Phosphatidylinositol (homo sapiens, C18:1, C18:1) in the cytosol. Phosphatidylinositol synthase (Homo sapiens, C18:1,C18:1), encoded by CDIPT.
- ATP + Phosphatidylinositol (homo sapiens, C18:1, C18:1) => ADP + H+ + 1-Phosphatidyl-1D-myo-inositol 4-phosphate (homo sapiens, C18:1, C18:1) in the cytosol. Phosphatidylinositol 4-kinase (C18:1,C18:1), encoded by PI4KA or PI4KB or PI4K2A.
- ATP + 1-Phosphatidyl-1D-myo-inositol 4-phosphate (homo sapiens, C18:1, C18:1) => ADP + H+ + Pail34p hs 18 1 18 1 in the cytosol. PI4P3K 18 1 18 1, encoded by PIK3C2A or PIK3C2B or PIK3C2G or PIK3CA or PIK3CB or PIK3CD or PIK3CG or PIK3R5 or PIK3R2 or HCST or PIK3R3 or PIK3R1.
- ATP + Pail34p hs 18 1 18 1 => ADP + H+ + Pail345p hs 18 1 18 1 in the cytosol. PI34P5K 18 1 18 1, encoded by PIP5K1A or PIP5K1B or PIP5K1C.
- H2O + Pail345p hs 18 1 18 1 => Phosphatidylinositol 4,5-bisphosphate (homo sapiens, C18:1, C18:1) + Phosphate in the cytosol. PI345P3P 18 1 18 1, encoded by PTEN.
- H2O + Phosphatidylinositol 4,5-bisphosphate (homo sapiens, C18:1, C18:1) => Diacylglycerol (homo sapiens, C18:1, C18:1) + H+ + 1D myo Inositol 1 4 5 trisphosphate in the cytosol. Phosphatidylinositol 4,5-bisphosphate phospholipase C (C18:1, C18:1), encoded by PLCD3 or PLCB1 or PLCD4 or PLCH2 or PLCXD2 or PLCZ1 or PLCB2 or PLCB3 or PLCB4 or PLCD1 or PLCL1 or PLCG1 or PLCG2 or PLCE1 or PLCH1.
- ATP + Phosphatidylinositol 4,5-bisphosphate (homo sapiens, C18:1, C18:1) => ADP + H+ + Pail345p hs 18 1 18 1 in the cytosol. PI4P5K 18 1 18 1, encoded by PIKFYVE or PIP5K1C or PIP5K1A or PIP5K1B or PIP4K2B or PIP4K2A or PIP4K2C.
- H2O + 1-Phosphatidyl-1D-myo-inositol 4-phosphate (homo sapiens, C18:1, C18:1) => Diacylglycerol (homo sapiens, C18:1, C18:1) + H+ + 1D-myo-Inositol 1,4-bisphosphate in the cytosol. Phosphatidylinositol 4-phosphate phospholipase C (C18:1,C18:1), encoded by PLCD3 or PLCB1 or PLCD4 or PLCH2 or PLCXD2 or PLCZ1 or PLCB2 or PLCB3 or PLCB4 or PLCD1 or PLCL1 or PLCG1 or PLCG2 or PLCE1 or PLCH1.
- H2O + Phosphatidylinositol (homo sapiens, C18:1, C18:1) => Diacylglycerol (homo sapiens, C18:1, C18:1) + H+ + 1D-myo-Inositol 1-phosphate in the cytosol. Phosphatidylinositol phospholipase C (C18:1,C18:1), encoded by PLCD3 or PLCB1 or PLCD4 or PLCXD2 or PLCH2 or PLCZ1 or PLCB2 or PLCB3 or PLCB4 or PLCD1 or PLCL1 or PLCG1 or PLCG2 or PLCE1 or PLCH1.
- CTP + H+ + Pa hs 18 0 18 1 => Cdpdag hs 18 0 18 1 + Diphosphate in the cytosol. CDS 18 0 18 1, encoded by CDS1.
- Cdpdag hs 18 0 18 1 + Myo-Inositol => CMP + H+ + Pail hs 18 0 18 1 in the cytosol. CDIPTr 18 0 18 1, encoded by CDIPT.
- ATP + Pail hs 18 0 18 1 => ADP + H+ + Pail4p hs 18 0 18 1 in the cytosol. PIK4 18 0 18 1, encoded by PI4KA or PI4KB or PI4K2A.
- H2O + Pail4p hs 18 0 18 1 => Dag hs 18 0 18 1 + H+ + 1D-myo-Inositol 1,4-bisphosphate in the cytosol. PI4PLC 18 0 18 1, encoded by PLCD3 or PLCB1 or PLCD4 or PLCH2 or PLCXD2 or PLCZ1 or PLCB2 or PLCB3 or PLCB4 or PLCD1 or PLCL1 or PLCG1 or PLCG2 or PLCE1 or PLCH1.
- ATP + Pail4p hs 18 0 18 1 => ADP + H+ + Pail34p hs 18 0 18 1 in the cytosol. PI4P3K 18 0 18 1, encoded by PIK3C2A or PIK3C2B or PIK3C2G or PIK3CA or PIK3CB or PIK3CD or PIK3CG or PIK3R5 or PIK3R2 or HCST or PIK3R3 or PIK3R1.
- ATP + Pail34p hs 18 0 18 1 => ADP + H+ + Pail345p hs 18 0 18 1 in the cytosol. PI34P5K 18 0 18 1, encoded by PIP5K1A or PIP5K1B or PIP5K1C.
- H2O + Pail345p hs 18 0 18 1 => Pail45p hs 18 0 18 1 + Phosphate in the cytosol. PI345P3P 18 0 18 1, encoded by PTEN.
- H2O + Pail45p hs 18 0 18 1 => Dag hs 18 0 18 1 + H+ + 1D myo Inositol 1 4 5 trisphosphate in the cytosol. PI45PLC 18 0 18 1, encoded by PLCD3 or PLCB1 or PLCD4 or PLCH2 or PLCXD2 or PLCZ1 or PLCB2 or PLCB3 or PLCB4 or PLCD1 or PLCL1 or PLCG1 or PLCG2 or PLCE1 or PLCH1.
- ATP + Pail45p hs 18 0 18 1 => ADP + H+ + Pail345p hs 18 0 18 1 in the cytosol. PI4P5K 18 0 18 1, encoded by PIKFYVE or PIP5K1C or PIP5K1A or PIP5K1B or PIP4K2B or PIP4K2A or PIP4K2C.
- H2O + Pail hs 18 0 18 1 => Dag hs 18 0 18 1 + H+ + 1D-myo-Inositol 1-phosphate in the cytosol. PIPLC 18 0 18 1, encoded by PLCD3 or PLCB1 or PLCD4 or PLCXD2 or PLCH2 or PLCZ1 or PLCB2 or PLCB3 or PLCB4 or PLCD1 or PLCL1 or PLCG1 or PLCG2 or PLCE1 or PLCH1.
- CTP + H+ + Pa hs 18 0 18 2 => Cdpdag hs 18 0 18 2 + Diphosphate in the cytosol. CDS 18 0 18 2, encoded by CDS1.
- Cdpdag hs 18 0 18 2 + Myo-Inositol => CMP + H+ + Pail hs 18 0 18 2 in the cytosol. CDIPTr 18 0 18 2, encoded by CDIPT.
- ATP + Pail hs 18 0 18 2 => ADP + H+ + Pail4p hs 18 0 18 2 in the cytosol. PIK4 18 0 18 2, encoded by PI4KA or PI4KB or PI4K2A.
- ATP + Pail4p hs 18 0 18 2 => ADP + H+ + Pail34p hs 18 0 18 2 in the cytosol. PI4P3K 18 0 18 2, encoded by PIK3C2A or PIK3C2B or PIK3C2G or PIK3CA or PIK3CB or PIK3CD or PIK3CG or PIK3R5 or PIK3R2 or HCST or PIK3R3 or PIK3R1.
- ATP + Pail34p hs 18 0 18 2 => ADP + H+ + Pail345p hs 18 0 18 2 in the cytosol. PI34P5K 18 0 18 2, encoded by PIP5K1A or PIP5K1B or PIP5K1C.
- H2O + Pail345p hs 18 0 18 2 => Pail45p hs 18 0 18 2 + Phosphate in the cytosol. PI345P3P 18 0 18 2, encoded by PTEN.
- H2O + Pail45p hs 18 0 18 2 => Dag hs 18 0 18 2 + H+ + 1D myo Inositol 1 4 5 trisphosphate in the cytosol. PI45PLC 18 0 18 2, encoded by PLCD3 or PLCB1 or PLCD4 or PLCH2 or PLCXD2 or PLCZ1 or PLCB2 or PLCB3 or PLCB4 or PLCD1 or PLCL1 or PLCG1 or PLCG2 or PLCE1 or PLCH1.
- ATP + Pail45p hs 18 0 18 2 => ADP + H+ + Pail345p hs 18 0 18 2 in the cytosol. PI4P5K 18 0 18 2, encoded by PIKFYVE or PIP5K1C or PIP5K1A or PIP5K1B or PIP4K2B or PIP4K2A or PIP4K2C.
- H2O + Pail4p hs 18 0 18 2 => Dag hs 18 0 18 2 + H+ + 1D-myo-Inositol 1,4-bisphosphate in the cytosol. PI4PLC 18 0 18 2, encoded by PLCD3 or PLCB1 or PLCD4 or PLCH2 or PLCXD2 or PLCZ1 or PLCB2 or PLCB3 or PLCB4 or PLCD1 or PLCL1 or PLCG1 or PLCG2 or PLCE1 or PLCH1.
- H2O + Pail hs 18 0 18 2 => Dag hs 18 0 18 2 + H+ + 1D-myo-Inositol 1-phosphate in the cytosol. PIPLC 18 0 18 2, encoded by PLCD3 or PLCB1 or PLCD4 or PLCXD2 or PLCH2 or PLCZ1 or PLCB2 or PLCB3 or PLCB4 or PLCD1 or PLCL1 or PLCG1 or PLCG2 or PLCE1 or PLCH1.
- CTP + H+ + Phosphatidic acid (homo sapiens, C16:0, C18:2) => CDP diacylglycerol (homo sapiens, C16:0, C18:2) + Diphosphate in the cytosol. Phosphatidate cytidylyltransferase (C16:0, C18:2), encoded by CDS1.
- CDP diacylglycerol (homo sapiens, C16:0, C18:2) + Myo-Inositol => CMP + H+ + Phosphatidylinositol (homo sapiens, C16:0, C18:2) in the cytosol. Phosphatidylinositol synthase (Homo sapiens, C16:0, C18:2), encoded by CDIPT.
- ATP + Phosphatidylinositol (homo sapiens, C16:0, C18:2) => ADP + H+ + 1-Phosphatidyl-1D-myo-inositol 4-phosphate (homo sapiens, C16:0, C18:2) in the cytosol. Phosphatidylinositol 4-kinase (C16:0,C18:2), encoded by PI4KA or PI4KB or PI4K2A.
- ATP + 1-Phosphatidyl-1D-myo-inositol 4-phosphate (homo sapiens, C16:0, C18:2) => ADP + H+ + Pail34p hs 16 0 18 2 in the cytosol. PI4P3K 16 0 18 2, encoded by PIK3C2A or PIK3C2B or PIK3C2G or PIK3CA or PIK3CB or PIK3CD or PIK3CG or PIK3R5 or PIK3R2 or HCST or PIK3R3 or PIK3R1.
- ATP + Pail34p hs 16 0 18 2 => ADP + H+ + Pail345p hs 16 0 18 2 in the cytosol. PI34P5K 16 0 18 2, encoded by PIP5K1A or PIP5K1B or PIP5K1C.
- H2O + Pail345p hs 16 0 18 2 => Phosphatidylinositol 4,5-bisphosphate (homo sapiens, C16:0, C18:2) + Phosphate in the cytosol. PI345P3P 16 0 18 2, encoded by PTEN.
- H2O + Phosphatidylinositol 4,5-bisphosphate (homo sapiens, C16:0, C18:2) => Diacylglycerol (homo sapiens, C16:0, C18:2) + H+ + 1D myo Inositol 1 4 5 trisphosphate in the cytosol. Phosphatidylinositol 4,5-bisphosphate phospholipase C (C16:0, C18:2), encoded by PLCD3 or PLCB1 or PLCD4 or PLCH2 or PLCXD2 or PLCZ1 or PLCB2 or PLCB3 or PLCB4 or PLCD1 or PLCL1 or PLCG1 or PLCG2 or PLCE1 or PLCH1.
- ATP + Phosphatidylinositol 4,5-bisphosphate (homo sapiens, C16:0, C18:2) => ADP + H+ + Pail345p hs 16 0 18 2 in the cytosol. PI4P5K 16 0 18 2, encoded by PIKFYVE or PIP5K1C or PIP5K1A or PIP5K1B or PIP4K2B or PIP4K2A or PIP4K2C.
- H2O + 1-Phosphatidyl-1D-myo-inositol 4-phosphate (homo sapiens, C16:0, C18:2) => Diacylglycerol (homo sapiens, C16:0, C18:2) + H+ + 1D-myo-Inositol 1,4-bisphosphate in the cytosol. Phosphatidylinositol 4-phosphate phospholipase C (C16:0,C18:2), encoded by PLCD3 or PLCB1 or PLCD4 or PLCH2 or PLCXD2 or PLCZ1 or PLCB2 or PLCB3 or PLCB4 or PLCD1 or PLCL1 or PLCG1 or PLCG2 or PLCE1 or PLCH1.
- H2O + Phosphatidylinositol (homo sapiens, C16:0, C18:2) => Diacylglycerol (homo sapiens, C16:0, C18:2) + H+ + 1D-myo-Inositol 1-phosphate in the cytosol. Phosphatidylinositol phospholipase C (C16:0,C18:2), encoded by PLCD3 or PLCB1 or PLCD4 or PLCXD2 or PLCH2 or PLCZ1 or PLCB2 or PLCB3 or PLCB4 or PLCD1 or PLCL1 or PLCG1 or PLCG2 or PLCE1 or PLCH1.
- CTP + H+ + Pa hs 18 0 18 0 => Cdpdag hs 18 0 18 0 + Diphosphate in the cytosol. CDS 18 0 18 0, encoded by CDS1.
- Cdpdag hs 18 0 18 0 + Myo-Inositol => CMP + H+ + Pail hs 18 0 18 0 in the cytosol. CDIPTr 18 0 18 0, encoded by CDIPT.
- ATP + Pail hs 18 0 18 0 => ADP + H+ + Pail4p hs 18 0 18 0 in the cytosol. PIK4 18 0 18 0, encoded by PI4KA or PI4KB or PI4K2A.
- ATP + Pail4p hs 18 0 18 0 => ADP + H+ + Pail34p hs 18 0 18 0 in the cytosol. PI4P3K 18 0 18 0, encoded by PIK3C2A or PIK3C2B or PIK3C2G or PIK3CA or PIK3CB or PIK3CD or PIK3CG or PIK3R5 or PIK3R2 or HCST or PIK3R3 or PIK3R1.
- ATP + Pail34p hs 18 0 18 0 => ADP + H+ + Pail345p hs 18 0 18 0 in the cytosol. PI34P5K 18 0 18 0, encoded by PIP5K1A or PIP5K1B or PIP5K1C.
- H2O + Pail345p hs 18 0 18 0 => Pail45p hs 18 0 18 0 + Phosphate in the cytosol. PI345P3P 18 0 18 0, encoded by PTEN.
- H2O + Pail45p hs 18 0 18 0 => Dag hs 18 0 18 0 + H+ + 1D myo Inositol 1 4 5 trisphosphate in the cytosol. PI45PLC 18 0 18 0, encoded by PLCD3 or PLCB1 or PLCD4 or PLCH2 or PLCXD2 or PLCZ1 or PLCB2 or PLCB3 or PLCB4 or PLCD1 or PLCL1 or PLCG1 or PLCG2 or PLCE1 or PLCH1.
- ATP + Pail45p hs 18 0 18 0 => ADP + H+ + Pail345p hs 18 0 18 0 in the cytosol. PI4P5K 18 0 18 0, encoded by PIKFYVE or PIP5K1C or PIP5K1A or PIP5K1B or PIP4K2B or PIP4K2A or PIP4K2C.
- H2O + Pail4p hs 18 0 18 0 => Dag hs 18 0 18 0 + H+ + 1D-myo-Inositol 1,4-bisphosphate in the cytosol. PI4PLC 18 0 18 0, encoded by PLCD3 or PLCB1 or PLCD4 or PLCH2 or PLCXD2 or PLCZ1 or PLCB2 or PLCB3 or PLCB4 or PLCD1 or PLCL1 or PLCG1 or PLCG2 or PLCE1 or PLCH1.
- H2O + Pail hs 18 0 18 0 => Dag hs 18 0 18 0 + H+ + 1D-myo-Inositol 1-phosphate in the cytosol. PIPLC 18 0 18 0, encoded by PLCD3 or PLCB1 or PLCD4 or PLCXD2 or PLCH2 or PLCZ1 or PLCB2 or PLCB3 or PLCB4 or PLCD1 or PLCL1 or PLCG1 or PLCG2 or PLCE1 or PLCH1.
- CTP + H+ + Phosphatidic acid (homo sapiens, C16:0, C18:1) => CDP diacylglycerol (homo sapiens, C16:0, C18:1) + Diphosphate in the cytosol. Phosphatidate cytidylyltransferase (C16:0, C18:1), encoded by CDS1.
- CDP diacylglycerol (homo sapiens, C16:0, C18:1) + Myo-Inositol => CMP + H+ + Phosphatidylinositol (homo sapiens, C16:0, C18:1) in the cytosol. Phosphatidylinositol synthase (Homo sapiens, C16:0, C18:1), encoded by CDIPT.
- ATP + Phosphatidylinositol (homo sapiens, C16:0, C18:1) => ADP + H+ + 1-Phosphatidyl-1D-myo-inositol 4-phosphate (homo sapiens, C16:0, C18:1) in the cytosol. Phosphatidylinositol 4-kinase (C16:0,C18:1), encoded by PI4KA or PI4KB or PI4K2A.
- ATP + 1-Phosphatidyl-1D-myo-inositol 4-phosphate (homo sapiens, C16:0, C18:1) => ADP + H+ + Pail34p hs 16 0 18 1 in the cytosol. PI4P3K 16 0 18 1, encoded by PIK3C2A or PIK3C2B or PIK3C2G or PIK3CA or PIK3CB or PIK3CD or PIK3CG or PIK3R5 or PIK3R2 or HCST or PIK3R3 or PIK3R1.
- ATP + Pail34p hs 16 0 18 1 => ADP + H+ + Pail345p hs 16 0 18 1 in the cytosol. PI34P5K 16 0 18 1, encoded by PIP5K1A or PIP5K1B or PIP5K1C.
- H2O + Pail345p hs 16 0 18 1 => Phosphatidylinositol 4,5-bisphosphate (homo sapiens, C16:0, C18:1) + Phosphate in the cytosol. PI345P3P 16 0 18 1, encoded by PTEN.
- H2O + Phosphatidylinositol 4,5-bisphosphate (homo sapiens, C16:0, C18:1) => Diacylglycerol (homo sapiens, C16:0, C18:1) cytosol + H+ + 1D myo Inositol 1 4 5 trisphosphate in the cytosol. Phosphatidylinositol 4,5-bisphosphate phospholipase C (C16:0, C18:1), encoded by PLCD3 or PLCB1 or PLCD4 or PLCH2 or PLCXD2 or PLCZ1 or PLCB2 or PLCB3 or PLCB4 or PLCD1 or PLCL1 or PLCG1 or PLCG2 or PLCE1 or PLCH1.
- ATP + Phosphatidylinositol 4,5-bisphosphate (homo sapiens, C16:0, C18:1) => ADP + H+ + Pail345p hs 16 0 18 1 in the cytosol. PI4P5K 16 0 18 1, encoded by PIKFYVE or PIP5K1C or PIP5K1A or PIP5K1B or PIP4K2B or PIP4K2A or PIP4K2C.
- H2O + 1-Phosphatidyl-1D-myo-inositol 4-phosphate (homo sapiens, C16:0, C18:1) => Diacylglycerol (homo sapiens, C16:0, C18:1) cytosol + H+ + 1D-myo-Inositol 1,4-bisphosphate in the cytosol. Phosphatidylinositol 4-phosphate phospholipase C (C16:0,C18:1), encoded by PLCD3 or PLCB1 or PLCD4 or PLCH2 or PLCXD2 or PLCZ1 or PLCB2 or PLCB3 or PLCB4 or PLCD1 or PLCL1 or PLCG1 or PLCG2 or PLCE1 or PLCH1.
- H2O + Phosphatidylinositol (homo sapiens, C16:0, C18:1) => Diacylglycerol (homo sapiens, C16:0, C18:1) cytosol + H+ + 1D-myo-Inositol 1-phosphate in the cytosol. Phosphatidylinositol phospholipase C (C16:0,C18:1), encoded by PLCD3 or PLCB1 or PLCD4 or PLCXD2 or PLCH2 or PLCZ1 or PLCB2 or PLCB3 or PLCB4 or PLCD1 or PLCL1 or PLCG1 or PLCG2 or PLCE1 or PLCH1.
- CTP + H+ + Pa hs 16 0 20 4 => Cdpdag hs 16 0 20 4 + Diphosphate in the cytosol. CDS 16 0 20 4, encoded by CDS1.
- Cdpdag hs 16 0 20 4 + Myo-Inositol => CMP + H+ + Pail hs 16 0 20 4 in the cytosol. CDIPTr 16 0 20 4, encoded by CDIPT.
- ATP + Pail hs 16 0 20 4 => ADP + H+ + Pail4p hs 16 0 20 4 in the cytosol. PIK4 16 0 20 4, encoded by PI4KA or PI4KB or PI4K2A.
- ATP + Pail4p hs 16 0 20 4 => ADP + H+ + Pail34p hs 16 0 20 4 in the cytosol. PI4P3K 16 0 20 4, encoded by PIK3C2A or PIK3C2B or PIK3C2G or PIK3CA or PIK3CB or PIK3CD or PIK3CG or PIK3R5 or PIK3R2 or HCST or PIK3R3 or PIK3R1.
- ATP + Pail34p hs 16 0 20 4 => ADP + H+ + Pail345p hs 16 0 20 4 in the cytosol. PI34P5K 16 0 20 4, encoded by PIP5K1A or PIP5K1B or PIP5K1C.
- H2O + Pail345p hs 16 0 20 4 => Pail45p hs 16 0 20 4 + Phosphate in the cytosol. PI345P3P 16 0 20 4, encoded by PTEN.
- H2O + Pail45p hs 16 0 20 4 => Dag hs 16 0 20 4 + H+ + 1D myo Inositol 1 4 5 trisphosphate in the cytosol. PI45PLC 16 0 20 4, encoded by PLCD3 or PLCB1 or PLCD4 or PLCH2 or PLCXD2 or PLCZ1 or PLCB2 or PLCB3 or PLCB4 or PLCD1 or PLCL1 or PLCG1 or PLCG2 or PLCE1 or PLCH1.
- ATP + Pail45p hs 16 0 20 4 => ADP + H+ + Pail345p hs 16 0 20 4 in the cytosol. PI4P5K 16 0 20 4, encoded by PIKFYVE or PIP5K1C or PIP5K1A or PIP5K1B or PIP4K2B or PIP4K2A or PIP4K2C.
- H2O + Pail4p hs 16 0 20 4 => Dag hs 16 0 20 4 + H+ + 1D-myo-Inositol 1,4-bisphosphate in the cytosol. PI4PLC 16 0 20 4, encoded by PLCD3 or PLCB1 or PLCD4 or PLCH2 or PLCXD2 or PLCZ1 or PLCB2 or PLCB3 or PLCB4 or PLCD1 or PLCL1 or PLCG1 or PLCG2 or PLCE1 or PLCH1.
- H2O + Pail hs 16 0 20 4 => Dag hs 16 0 20 4 + H+ + 1D-myo-Inositol 1-phosphate in the cytosol. PIPLC 16 0 20 4, encoded by PLCD3 or PLCB1 or PLCD4 or PLCXD2 or PLCH2 or PLCZ1 or PLCB2 or PLCB3 or PLCB4 or PLCD1 or PLCL1 or PLCG1 or PLCG2 or PLCE1 or PLCH1.
- CTP + H+ + Pa hs 20 4 20 4 => Cdpdag hs 20 4 20 4 + Diphosphate in the cytosol. CDS 20 4 20 4, encoded by CDS1.
- Cdpdag hs 20 4 20 4 + Myo-Inositol => CMP + H+ + Pail hs 20 4 20 4 in the cytosol. CDIPTr 20 4 20 4, encoded by CDIPT.
- ATP + Pail hs 20 4 20 4 => ADP + H+ + Pail4p hs 20 4 20 4 in the cytosol. PIK4 20 4 20 4, encoded by PI4KA or PI4KB or PI4K2A.
- ATP + Pail4p hs 20 4 20 4 => ADP + H+ + Pail34p hs 20 4 20 4 in the cytosol. PI4P3K 20 4 20 4, encoded by PIK3C2A or PIK3C2B or PIK3C2G or PIK3CA or PIK3CB or PIK3CD or PIK3CG or PIK3R5 or PIK3R2 or HCST or PIK3R3 or PIK3R1.
- ATP + Pail34p hs 20 4 20 4 => ADP + H+ + Pail345p hs 20 4 20 4 in the cytosol. PI34P5K 20 4 20 4, encoded by PIP5K1A or PIP5K1B or PIP5K1C.
- H2O + Pail345p hs 20 4 20 4 => Pail45p hs 20 4 20 4 + Phosphate in the cytosol. PI345P3P 20 4 20 4, encoded by PTEN.
- H2O + Pail45p hs 20 4 20 4 => Dag hs 20 4 20 4 + H+ + 1D myo Inositol 1 4 5 trisphosphate in the cytosol. PI45PLC 20 4 20 4, encoded by PLCD3 or PLCB1 or PLCD4 or PLCH2 or PLCXD2 or PLCZ1 or PLCB2 or PLCB3 or PLCB4 or PLCD1 or PLCL1 or PLCG1 or PLCG2 or PLCE1 or PLCH1.
- ATP + Pail45p hs 20 4 20 4 => ADP + H+ + Pail345p hs 20 4 20 4 in the cytosol. PI4P5K 20 4 20 4, encoded by PIKFYVE or PIP5K1C or PIP5K1A or PIP5K1B or PIP4K2B or PIP4K2A or PIP4K2C.
- H2O + Pail4p hs 20 4 20 4 => Dag hs 20 4 20 4 + H+ + 1D-myo-Inositol 1,4-bisphosphate in the cytosol. PI4PLC 20 4 20 4, encoded by PLCD3 or PLCB1 or PLCD4 or PLCH2 or PLCXD2 or PLCZ1 or PLCB2 or PLCB3 or PLCB4 or PLCD1 or PLCL1 or PLCG1 or PLCG2 or PLCE1 or PLCH1.
- H2O + Pail hs 20 4 20 4 => Dag hs 20 4 20 4 + H+ + 1D-myo-Inositol 1-phosphate in the cytosol. PIPLC 20 4 20 4, encoded by PLCD3 or PLCB1 or PLCD4 or PLCXD2 or PLCH2 or PLCZ1 or PLCB2 or PLCB3 or PLCB4 or PLCD1 or PLCL1 or PLCG1 or PLCG2 or PLCE1 or PLCH1.
- CTP + H+ + Pa hs 18 2 20 4 => Cdpdag hs 18 2 20 4 + Diphosphate in the cytosol. CDS 18 2 20 4, encoded by CDS1.
- Cdpdag hs 18 2 20 4 + Myo-Inositol => CMP + H+ + Pail hs 18 2 20 4 in the cytosol. CDIPTr 18 2 20 4, encoded by CDIPT.
- ATP + Pail hs 18 2 20 4 => ADP + H+ + Pail4p hs 18 2 20 4 in the cytosol. PIK4 18 2 20 4, encoded by PI4KA or PI4KB or PI4K2A.
- ATP + Pail4p hs 18 2 20 4 => ADP + H+ + Pail34p hs 18 2 20 4 in the cytosol. PI4P3K 18 2 20 4, encoded by PIK3C2A or PIK3C2B or PIK3C2G or PIK3CA or PIK3CB or PIK3CD or PIK3CG or PIK3R5 or PIK3R2 or HCST or PIK3R3 or PIK3R1.
- ATP + Pail34p hs 18 2 20 4 => ADP + H+ + Pail345p hs 18 2 20 4 in the cytosol. PI34P5K 18 2 20 4, encoded by PIP5K1A or PIP5K1B or PIP5K1C.
- H2O + Pail345p hs 18 2 20 4 => Pail45p hs 18 2 20 4 + Phosphate in the cytosol. PI345P3P 18 2 20 4, encoded by PTEN.
- H2O + Pail45p hs 18 2 20 4 => Dag hs 18 2 20 4 + H+ + 1D myo Inositol 1 4 5 trisphosphate in the cytosol. PI45PLC 18 2 20 4, encoded by PLCD3 or PLCB1 or PLCD4 or PLCH2 or PLCXD2 or PLCZ1 or PLCB2 or PLCB3 or PLCB4 or PLCD1 or PLCL1 or PLCG1 or PLCG2 or PLCE1 or PLCH1.
- ATP + Pail45p hs 18 2 20 4 => ADP + H+ + Pail345p hs 18 2 20 4 in the cytosol. PI4P5K 18 2 20 4, encoded by PIKFYVE or PIP5K1C or PIP5K1A or PIP5K1B or PIP4K2B or PIP4K2A or PIP4K2C.
- H2O + Pail4p hs 18 2 20 4 => Dag hs 18 2 20 4 + H+ + 1D-myo-Inositol 1,4-bisphosphate in the cytosol. PI4PLC 18 2 20 4, encoded by PLCD3 or PLCB1 or PLCD4 or PLCH2 or PLCXD2 or PLCZ1 or PLCB2 or PLCB3 or PLCB4 or PLCD1 or PLCL1 or PLCG1 or PLCG2 or PLCE1 or PLCH1.
- H2O + Pail hs 18 2 20 4 => Dag hs 18 2 20 4 + H+ + 1D-myo-Inositol 1-phosphate in the cytosol. PIPLC 18 2 20 4, encoded by PLCD3 or PLCB1 or PLCD4 or PLCXD2 or PLCH2 or PLCZ1 or PLCB2 or PLCB3 or PLCB4 or PLCD1 or PLCL1 or PLCG1 or PLCG2 or PLCE1 or PLCH1.
- CTP + H+ + Pa hs 16 0 18 0 => Cdpdag hs 16 0 18 0 + Diphosphate in the cytosol. CDS 16 0 18 0, encoded by CDS1.
- Cdpdag hs 16 0 18 0 + Myo-Inositol => CMP + H+ + Pail hs 16 0 18 0 in the cytosol. CDIPTr 16 0 18 0, encoded by CDIPT.
- ATP + Pail hs 16 0 18 0 => ADP + H+ + Pail4p hs 16 0 18 0 in the cytosol. PIK4 16 0 18 0, encoded by PI4KA or PI4KB or PI4K2A.
- ATP + Pail4p hs 16 0 18 0 => ADP + H+ + Pail34p hs 16 0 18 0 in the cytosol. PI4P3K 16 0 18 0, encoded by PIK3C2A or PIK3C2B or PIK3C2G or PIK3CA or PIK3CB or PIK3CD or PIK3CG or PIK3R5 or PIK3R2 or HCST or PIK3R3 or PIK3R1.
- ATP + Pail34p hs 16 0 18 0 => ADP + H+ + Pail345p hs 16 0 18 0 in the cytosol. PI34P5K 16 0 18 0, encoded by PIP5K1A or PIP5K1B or PIP5K1C.
- H2O + Pail345p hs 16 0 18 0 => Pail45p hs 16 0 18 0 + Phosphate in the cytosol. PI345P3P 16 0 18 0, encoded by PTEN.
- H2O + Pail45p hs 16 0 18 0 => Diacylglycerol (homo sapiens, C16:0, C18:0) cytosol + H+ + 1D myo Inositol 1 4 5 trisphosphate in the cytosol. PI45PLC 16 0 18 0, encoded by PLCD3 or PLCB1 or PLCD4 or PLCH2 or PLCXD2 or PLCZ1 or PLCB2 or PLCB3 or PLCB4 or PLCD1 or PLCL1 or PLCG1 or PLCG2 or PLCE1 or PLCH1.
- ATP + Pail45p hs 16 0 18 0 => ADP + H+ + Pail345p hs 16 0 18 0 in the cytosol. PI4P5K 16 0 18 0, encoded by PIKFYVE or PIP5K1C or PIP5K1A or PIP5K1B or PIP4K2B or PIP4K2A or PIP4K2C.
- H2O + Pail4p hs 16 0 18 0 => Diacylglycerol (homo sapiens, C16:0, C18:0) cytosol + H+ + 1D-myo-Inositol 1,4-bisphosphate in the cytosol. PI4PLC 16 0 18 0, encoded by PLCD3 or PLCB1 or PLCD4 or PLCH2 or PLCXD2 or PLCZ1 or PLCB2 or PLCB3 or PLCB4 or PLCD1 or PLCL1 or PLCG1 or PLCG2 or PLCE1 or PLCH1.
- H2O + Pail hs 16 0 18 0 => Diacylglycerol (homo sapiens, C16:0, C18:0) cytosol + H+ + 1D-myo-Inositol 1-phosphate in the cytosol. PIPLC 16 0 18 0, encoded by PLCD3 or PLCB1 or PLCD4 or PLCXD2 or PLCH2 or PLCZ1 or PLCB2 or PLCB3 or PLCB4 or PLCD1 or PLCL1 or PLCG1 or PLCG2 or PLCE1 or PLCH1.
- CTP + H+ + Phosphatidic acid (homo sapiens, C16:0, C16:0) => CDP diacylglycerol (homo sapiens, C16:0, C16:0) + Diphosphate in the cytosol. Phosphatidate cytidylyltransferase (C16:0, C16:0), encoded by CDS1.
- CDP diacylglycerol (homo sapiens, C16:0, C16:0) + Myo-Inositol => CMP + H+ + Phosphatidylinositol (homo sapiens, C16:0, C16:0) in the cytosol. Phosphatidylinositol synthase (Homo sapiens, C16:0, C16:0), encoded by CDIPT.
- ATP + Phosphatidylinositol (homo sapiens, C16:0, C16:0) => ADP + H+ + 1-Phosphatidyl-1D-myo-inositol 4-phosphate (homo sapiens, C16:0, C16:0) in the cytosol. Phosphatidylinositol 4-kinase (C16:0,C16:0), encoded by PI4KA or PI4KB or PI4K2A.
- ATP + 1-Phosphatidyl-1D-myo-inositol 4-phosphate (homo sapiens, C16:0, C16:0) => ADP + H+ + Pail34p hs 16 0 16 0 in the cytosol. PI4P3K 16 0 16 0, encoded by PIK3C2A or PIK3C2B or PIK3C2G or PIK3CA or PIK3CB or PIK3CD or PIK3CG or PIK3R5 or PIK3R2 or HCST or PIK3R3 or PIK3R1.
- ATP + Pail34p hs 16 0 16 0 => ADP + H+ + Pail345p hs 16 0 16 0 in the cytosol. PI34P5K 16 0 16 0, encoded by PIP5K1A or PIP5K1B or PIP5K1C.
- H2O + Pail345p hs 16 0 16 0 => Phosphatidylinositol 4,5-bisphosphate (homo sapiens, C16:0, C16:0) + Phosphate in the cytosol. PI345P3P 16 0 16 0, encoded by PTEN.
- H2O + Phosphatidylinositol 4,5-bisphosphate (homo sapiens, C16:0, C16:0) => Diacylglycerol (homo sapiens, C16:0, C16:0) + H+ + 1D myo Inositol 1 4 5 trisphosphate in the cytosol. Phosphatidylinositol 4,5-bisphosphate phospholipase C (C16:0, C16:0), encoded by PLCD3 or PLCB1 or PLCD4 or PLCH2 or PLCXD2 or PLCZ1 or PLCB2 or PLCB3 or PLCB4 or PLCD1 or PLCL1 or PLCG1 or PLCG2 or PLCE1 or PLCH1.
- ATP + Phosphatidylinositol 4,5-bisphosphate (homo sapiens, C16:0, C16:0) => ADP + H+ + Pail345p hs 16 0 16 0 in the cytosol. PI4P5K 16 0 16 0, encoded by PIKFYVE or PIP5K1C or PIP5K1A or PIP5K1B or PIP4K2B or PIP4K2A or PIP4K2C.
- H2O + 1-Phosphatidyl-1D-myo-inositol 4-phosphate (homo sapiens, C16:0, C16:0) => Diacylglycerol (homo sapiens, C16:0, C16:0) + H+ + 1D-myo-Inositol 1,4-bisphosphate in the cytosol. Phosphatidylinositol 4-phosphate phospholipase C (C16:0,C16:0), encoded by PLCD3 or PLCB1 or PLCD4 or PLCH2 or PLCXD2 or PLCZ1 or PLCB2 or PLCB3 or PLCB4 or PLCD1 or PLCL1 or PLCG1 or PLCG2 or PLCE1 or PLCH1.
- H2O + Phosphatidylinositol (homo sapiens, C16:0, C16:0) => Diacylglycerol (homo sapiens, C16:0, C16:0) + H+ + 1D-myo-Inositol 1-phosphate in the cytosol. Phosphatidylinositol phospholipase C (C16:0,C16:0), encoded by PLCD3 or PLCB1 or PLCD4 or PLCXD2 or PLCH2 or PLCZ1 or PLCB2 or PLCB3 or PLCB4 or PLCD1 or PLCL1 or PLCG1 or PLCG2 or PLCE1 or PLCH1.

Genes: PIKFYVE, PIP5K1C, PIP5K1A, PIP5K1B, PIP4K2B, PIP4K2A, PIP4K2C, PIK3C2A, PIK3C2B, PIK3C2G, PIK3CA, PIK3CB, PIK3CD, PIK3CG, PIK3R5, PIK3R2, HCST, PIK3R3, PIK3R1, PLCD3, PLCB1, PLCD4, PLCH2, PLCXD2, PLCZ1, PLCB2, PLCB3, PLCB4, PLCD1, PLCL1, PLCG1, PLCG2, PLCE1, PLCH1, PI4KA, PI4KB, PI4K2A, CDIPT, CDS1, PTEN

Subsystem: Expanded Glycerophospholipid metabolism